traxoprodil mesylate
Rattus norvegicus, Comparative Toxicogenomics Database, MeSH C095106

Traxoprodil mesylate results in decreased activity of protein:
- Grin2b (PMID 20673310)

Interactions in context:
- traxoprodil mesylate inhibits the reaction [Dextromethorphan results in increased expression of BAX protein] (PMID 28916251)
- traxoprodil mesylate inhibits the reaction [Dextromethorphan results in decreased expression of BCL2 protein] (PMID 28916251)
- traxoprodil mesylate inhibits the reaction [Dextromethorphan results in decreased expression of BCL2L1 protein] (PMID 28916251)
- traxoprodil mesylate inhibits the reaction [Dextromethorphan results in increased cleavage of CASP3 protein] (PMID 28916251)
- traxoprodil mesylate inhibits the reaction [Dextromethorphan results in increased expression of FOS protein] (PMID 28916251)
- traxoprodil mesylate inhibits the reaction [Dextromethorphan results in increased expression of GRIN2B protein] (PMID 28916251)
